Sphingoid long chain base kinase 5 (LCB5, YLR260W, UniProt Q06147); also called LCB kinase 5, Sphinganine kinase 5

Organism: Saccharomyces cerevisiae S288C
EC: 2.7.1.91
Location: Golgi apparatus membrane; Peripheral membrane protein
General function: Involved in diacylglycerol kinase activity
Specific function: Catalyzes the phosphorylation of the sphingoid long chain bases dihydrosphingosine (DHS or sphinganine) and phytosphingosine (PHS) to form dihydrosphingosine 1-phosphate (DHS-1P) and phytosphingosine 1-phosphate (PHS-1P) respectively. Redundant to LCB4, is only responsible for few percent of the total activity. Involved in the biosynthesis of sphingolipids and ceramides. Involved in heat-induced transient cell cycle arrest. Accumulation of phosphorylated sphingoid long chain bases (LCBPs) stimulates calcium influx and activates calcineurin signaling. Involved in heat-stress resistance

Pathways:
Sphingolipid metabolism (PW002479); Sphingolipid metabolism (ec00600)

Reactions:
Adenosine triphosphate + Phytosphingosine => Phytosphingosine 1-phosphate + hydron + ADP
Sphinganine + Adenosine triphosphate => hydron + Sphinganine 1-phosphate + ADP

Metabolites:
Adenosine triphosphate; Sphingosine; Phytosphingosine; Sphinganine 1-phosphate; Sphinganine; Phytosphingosine 1-phosphate; hydron; ADP

Gene Ontology:
Function: kinase activity; diacylglycerol kinase activity; catalytic activity; transferase activity; transferase activity, transferring phosphorus-containing groups
Process: signaling; signaling pathway; cell surface receptor linked signaling pathway; G-protein coupled receptor protein signaling pathway; activation of protein kinase C activity by G-protein coupled receptor protein signaling pathway

References:
PMID 9169871, PMID 9677363, PMID 11102354, PMID 11056159, PMID 11278643, PMID 12493772, PMID 14562106, PMID 17563356, PMID 18407956